Regulated entity: DYRK1B
Type: protein
Organism: Homo sapiens
Identifier: Q9Y463
Protein name: Dual specificity tyrosine-phosphorylation-regulated kinase 1B

Curated causal relations that act on it:
1. DCAF7 (DDB1- and CUL4-associated factor 7) up-regulates the activity of DYRK1B by binding.
  Evidence (PMID 14593110; Chlorocebus aethiops, COS-7 cell): Two isoforms of DYRK, DYRK1A and DYRK1B, co-immunoprecipitate with HAN11 when coexpressed in COS cells indicating that the proteins interact in mammalian cells. HAN11 might target DYRKs to cytosolic locations for regulation of specific cellular functions.
2. DYRK1B (Dual specificity tyrosine-phosphorylation-regulated kinase 1B) up-regulates DYRK1B by phosphorylation at Tyr271 (CQLGQRIyQYIQSRF), Tyr273 (LGQRIYQyIQSRFYR).
  Evidence (PMID 10910078; Homo sapiens): Mirk kinase is activated by autophosphorylation on tyrosine at the y271/y273 site
3. MAP2K3 (Dual specificity mitogen-activated protein kinase kinase 3) up-regulates DYRK1B by phosphorylation.
  Evidence (PMID 11980910; Homo sapiens, muscle, skeletal muscle): Mkk3 enhanced mirk kinase activity. Mkk3 possibly activates mirk by phosphorylating it.
4. MAPK1 (Mitogen-activated protein kinase 1) up-regulates the activity of DYRK1B by phosphorylation at Ser421 (YEPAARIsPLGALQH).
  Evidence (PMID 26346493; in vitro): S421 resides within a Ser-Pro phosphoacceptor motif that is typical for ERK1/2 and recombinant ERK2 phosphorylated DYRK1B at S421 in vitro.
5. RANBP9 (Ran-binding protein 9) down-regulates the activity of DYRK1B by binding.
  Evidence (PMID 14500717; Homo sapiens, HEK-293 cell): Serine/threonine kinase Mirk/Dyrk1B is an inhibitor of epithelial cell migration and is negatively regulated by the Met adaptor Ran-binding protein M.